Molecular mechanisms to increase glucose turnover in AML
Metabolic Plasticity of Acute Myeloid Leukemia. Johanna Kreitz, et al. Cells. 2019 Aug;8(8):805. PMC6721808, F2

Molecular mechanisms to increase glucose turnover in AML. Glucose is converted to pyruvate in the course of glycolysis. Pentose-phosphate pathway (PPP) and fructolysis are alternative strategies to increase glucose consumption in AML. Fructose is transported into the cell by GLUT5 and consequently phosphorylated by fructose kinase (FK) to fructose-1-P which is funneled into glycolysis. PPP flux is increased in AML, which is needed for the generation of NADPH and building blocks. Rate-limiting steps are represented by blue boxes. Specific alterations in AML, like high expression levels, are shown in red letters and with red arrows. Abbreviations: ADP, adenosine diphosphate; AMPK, adenosine monophosphate activated kinase; ANRIL, Antisense RNA In The INK4 Locus; ATP, adenosine triphosphate; DHAP, dihydroxyacetone phosphate; FK, fructose kinase; GAP, glyceraldehyde-3-phosphate; GLUTs, glucose transporters; HK-2, hexokinase-2; -P, -phosphate; PEP, phosphoenolpyruvate; PI3K/AKT, phosphoinositide 3 kinase/AKT pathway; PKF, phosphofructokinase; PK, pyruvate kinase; PPP, pentose-phosphate pathway; UCA1, urothelial cancer associated 1. Circled numbers refer to metabolic response determinants in AML that are discussed in the Conclusion section.
